Organism: Pseudomonas aeruginosa PAO1
Location: Cytoplasm
General function: Involved in nucleotide binding
Specific function: ATP + L-histidine + tRNA(His) = AMP + diphosphate + L-histidyl-tRNA(His)

Gene Ontology:
Component: cell part; cytoplasm; intracellular part
Function: adenyl nucleotide binding; adenyl ribonucleotide binding; aminoacyl-tRNA ligase activity; ATP binding; binding; catalytic activity; histidine-tRNA ligase activity; ligase activity; ligase activity, forming aminoacyl-tRNA and related compounds; ligase activity, forming carbon-oxygen bonds; nucleoside binding; nucleotide binding; purine nucleoside binding
Process: biosynthetic process; cellular macromolecule biosynthetic process; cellular macromolecule metabolic process; histidyl-tRNA aminoacylation; macromolecule biosynthetic process; macromolecule metabolic process; metabolic process; ncRNA metabolic process; RNA metabolic process; translation; tRNA aminoacylation; tRNA aminoacylation for protein translation; tRNA metabolic process

Protein: Histidyl-tRNA synthetase (hisS, PA3802); also called Histidine--tRNA ligase, HisRS